One subsystem of OptFlux repository model iMF721, a genome-scale metabolic model of an organism that the file does not name: 22 reactions and 22 genes.
The model file names no subsystems; reactions are grouped by the subsystem or pathway that their identifiers have in BiGG, VMH, KEGG or MetaCyc, so a group may be only a fragment of its pathway.

1. L-Isoleucine:2-oxoglutarate aminotransferase, EC 2.6.1.42
   2-Oxoglutarate + L-Isoleucine <-> L-Glutamate + 3MOP  (cytosol)
   Genes: PSHAa1270

2. L-Leucine:2-oxoglutarate aminotransferase, EC 2.6.1.6
   2-Oxoglutarate + L-Leucine <-> L-Glutamate + 4MOP  (cytosol)
   Genes: PSHAa1270

3. L-Valine:2-oxoglutarate aminotransferase, EC 2.6.1.6
   2-Oxoglutarate + L-Valine <-> L-Glutamate + 3-Methyl-2-oxobutanoate  (cytosol)
   Genes: PSHAa1270

4. rxn07430, EC 1.2.4.4
   TPP + H+ + 3-Methyl-2-oxobutanoate -> CO2 + 2-Methyl-1-hydroxypropyl-TPP  (cytosol)
   Genes: PSHAa1632 and PSHAa1631

5. rxn07431, EC 1.2.4.4
   Lipoamide + 2-Methyl-1-hydroxypropyl-TPP <-> TPP + S-(2-Methylpropionyl)-dihydrolipoamide  (cytosol)
   Genes: PSHAa1632 and PSHAa1631

6. rxn07435, EC 1.2.4.4
   Lipoamide + 2-Methyl-1-hydroxybutyl-TPP <-> TPP + S-(2-Methylbutanoyl)-dihydrolipoamide-E  (cytosol)
   Genes: PSHAa1632 and PSHAa1631

7. rxn07434, EC 1.2.4.4
   TPP + H+ + 3MOP -> CO2 + 2-Methyl-1-hydroxybutyl-TPP  (cytosol)
   Genes: PSHAa1632 and PSHAa1631

8. rxn07432, EC 1.2.4.4
   TPP + H+ + 4MOP -> CO2 + 3-Methyl-1-hydroxybutyl-TPP  (cytosol)
   Genes: PSHAa1632 and PSHAa1631

9. rxn07433, EC 1.2.4.4
   Lipoamide + 3-Methyl-1-hydroxybutyl-TPP <-> TPP + S-(3-Methylbutanoyl)-dihydrolipoamide-E  (cytosol)
   Genes: PSHAa1632 and PSHAa1631

10. 3-methylbutanoyl-CoA:enzyme N6-(dihydrolipoyl)lysine, EC 2.3.1.168
   Dihydrolipoamide + Isovaleryl-CoA <-> CoA + S-(3-Methylbutanoyl)-dihydrolipoamide-E  (cytosol)
   Genes: PSHAa1630

11. (S)-2-methylbutanoyl-CoA:enzyme N6-(dihydrolipoyl)lysine, EC 2.3.1.168
   Dihydrolipoamide + 2-Methylbutyryl-CoA <-> CoA + S-(2-Methylbutanoyl)-dihydrolipoamide-E  (cytosol)
   Genes: PSHAa1630

12. 2-methylpropanoyl-CoA:enzyme N6-(dihydrolipoyl)lysine, EC 2.3.1.168
   Dihydrolipoamide + Isobutyryl-CoA <-> CoA + S-(2-Methylpropionyl)-dihydrolipoamide  (cytosol)
   Genes: PSHAa1630

13. L-Valine:NAD+ oxidoreductase(deaminating), EC 1.4.1.9
   H2O + NAD + L-Valine <-> NADH + NH3 + H+ + 3-Methyl-2-oxobutanoate  (cytosol)
   Genes: PSHAa1167

14. L-leucine:NAD+ oxidoreductase(deaminating), EC 1.4.1.9
   H2O + NAD + L-Leucine <-> NADH + NH3 + H+ + 4MOP  (cytosol)
   Genes: PSHAa1167

15. (S)-3-Hydroxyisobutyryl-CoA hydro-lyase, EC 4.2.1.17
   H2O + Methacrylyl-CoA <-> (S)-3-Hydroxyisobutyryl-CoA  (cytosol)
   Genes: (PSHAa0717 and PSHAa0903 and PSHAa1458 and PSHAa0905) or (PSHAa0011 and PSHAa0967) or (PSHAa2481)

16. (S)-3-Hydroxyisobutyryl-CoA hydrolase, EC 3.1.2.4
   H2O + (S)-3-Hydroxyisobutyryl-CoA -> CoA + H+ + 3-Hydroxyisobutyrate  (cytosol)
   Genes: PSHAa1457

17. (S)-3-Hydroxy-3-methylglutaryl-CoA hydro-lyase, EC 4.2.1.18
   HMG-CoA <-> H2O + 3-Methylglutaconyl-CoA  (cytosol)
   Genes: PSHAa1450

18. 3-Methylcrotonoyl-CoA:carbon-dioxide ligase (ADP-forming), EC 6.4.1.4
   ATP + H2CO3 + Dimethylacryloyl-CoA <-> ADP + Phosphate + H+ + 3-Methylglutaconyl-CoA  (cytosol)
   Genes: PSHAa1449 and PSHAa1451

19. (2S,3S)-3-hydroxy-2-methylbutanoyl-CoA:NAD+ oxidoreductase, EC 1.1.1.35
   NAD + 2-methyl-3-hydroxy-butyryl-CoA <-> NADH + H+ + 2-Methylacetoacetyl-CoA  (cytosol)
   Genes: PSHAa0011 and PSHAa0967 and PSHAa0399 and PSHAa1458

20. Propanoyl-CoA:acetyl-CoA C-acyltransferase, EC 2.3.1.16
   Acetyl-CoA + Propionyl-CoA <-> CoA + 2-Methylacetoacetyl-CoA  (cytosol)
   Genes: (PSHAa0010) or (PSHAa1454) or (PSHAa0908 and PSHAa2128)

21. 3-Methylbutanoyl-CoA:(acceptor) 2,3-oxidoreductase, EC 1.3.99.3
   FAD + Isovaleryl-CoA <-> FADH2 + Dimethylacryloyl-CoA  (cytosol)
   Genes: PSHAa1452

22. (2S,3S)-3-Hydroxy-2-methylbutanoyl-CoA hydro-liase, EC 4.2.1.17
   2-methyl-3-hydroxy-butyryl-CoA <-> H2O + Tiglyl-CoA  (cytosol)
   Genes: (PSHAa0717 and PSHAa0903 and PSHAa1458 and PSHAa0905) or (PSHAa0011 and PSHAa0967) or (PSHAa2481)

Subsystem: Valine, leucine and isoleucine degradation